# MntR regulon

Organism: Lactobacillus brevis ATCC 367
Source: RegPrecise 3
Regulator type: Transcription factor
Regulation mode: repressor
Size: 2 genes in 2 operons
Method: comparative genomics reconstruction; positions are relative to the first gene's start codon

Regulated operons:
- mntH. Site: AAGGAAGGGAGTCTTAAAAT at -19 (score 5). Genes: mntH (LVIS_0225): Manganese transport protein MntH.
- mntH. Site: ATTTTTGGTAAGCCAAAAAT at -213 (score 4.3). Genes: mntH (LVIS_0331): Manganese transport protein MntH.

Biological process: Manganese homeostasis
Effector: Manganese ion, (Mn2+)
Regulator family: DtxR
Regulator locus tag: LVIS_1718
Regulog: MntR - Lactobacillaceae
